Curated chemical-gene interactions, Comparative Toxicogenomics Database (part 60 of 110)
Organism: Homo sapiens

- [NOG protein co-treated with Valproic Acid co-treated with the compound co-treated with 4-(5-benzo(1,3)dioxol-5-yl-4-pyridin-2-yl-1H-imidazol-2-yl)benzamide] results in increased expression of MYL5 mRNA (PMID 27188386)
- [NOG protein co-treated with Phenylmercuric Acetate co-treated with the compound co-treated with 4-(5-benzo(1,3)dioxol-5-yl-4-pyridin-2-yl-1H-imidazol-2-yl)benzamide] results in increased expression of MYL7 mRNA (PMID 27188386)
- [NOG protein co-treated with Phenylmercuric Acetate co-treated with the compound co-treated with 4-(5-benzo(1,3)dioxol-5-yl-4-pyridin-2-yl-1H-imidazol-2-yl)benzamide] results in increased expression of MYL9 mRNA (PMID 27188386)
- [NOG protein co-treated with belinostat co-treated with the compound co-treated with 4-(5-benzo(1,3)dioxol-5-yl-4-pyridin-2-yl-1H-imidazol-2-yl)benzamide] results in increased expression of MYLIP mRNA (PMID 27188386)
- [NOG protein co-treated with entinostat co-treated with the compound co-treated with 4-(5-benzo(1,3)dioxol-5-yl-4-pyridin-2-yl-1H-imidazol-2-yl)benzamide] results in increased expression of MYLIP mRNA (PMID 27188386)
- [NOG protein co-treated with Panobinostat co-treated with the compound co-treated with 4-(5-benzo(1,3)dioxol-5-yl-4-pyridin-2-yl-1H-imidazol-2-yl)benzamide] results in increased expression of MYLIP mRNA (PMID 27188386)
- [NOG protein co-treated with p-Chloromercuribenzoic Acid co-treated with the compound co-treated with 4-(5-benzo(1,3)dioxol-5-yl-4-pyridin-2-yl-1H-imidazol-2-yl)benzamide] results in increased expression of MYLIP mRNA (PMID 27188386)
- [NOG protein co-treated with trichostatin A co-treated with the compound co-treated with 4-(5-benzo(1,3)dioxol-5-yl-4-pyridin-2-yl-1H-imidazol-2-yl)benzamide] results in increased expression of MYLIP mRNA (PMID 27188386)
- [NOG protein co-treated with Valproic Acid co-treated with the compound co-treated with 4-(5-benzo(1,3)dioxol-5-yl-4-pyridin-2-yl-1H-imidazol-2-yl)benzamide] results in increased expression of MYLIP mRNA (PMID 27188386)
- [NOG protein co-treated with entinostat co-treated with the compound co-treated with 4-(5-benzo(1,3)dioxol-5-yl-4-pyridin-2-yl-1H-imidazol-2-yl)benzamide] results in decreased expression of MYLK mRNA (PMID 27188386)
- [NOG protein co-treated with mercuric bromide co-treated with the compound co-treated with 4-(5-benzo(1,3)dioxol-5-yl-4-pyridin-2-yl-1H-imidazol-2-yl)benzamide] results in decreased expression of MYLK mRNA (PMID 27188386)
- [NOG protein co-treated with Panobinostat co-treated with the compound co-treated with 4-(5-benzo(1,3)dioxol-5-yl-4-pyridin-2-yl-1H-imidazol-2-yl)benzamide] results in decreased expression of MYLK mRNA (PMID 27188386)
- [NOG protein co-treated with p-Chloromercuribenzoic Acid co-treated with the compound co-treated with 4-(5-benzo(1,3)dioxol-5-yl-4-pyridin-2-yl-1H-imidazol-2-yl)benzamide] results in decreased expression of MYLK mRNA (PMID 27188386)
- [NOG protein co-treated with Phenylmercuric Acetate co-treated with the compound co-treated with 4-(5-benzo(1,3)dioxol-5-yl-4-pyridin-2-yl-1H-imidazol-2-yl)benzamide] results in decreased expression of MYLK mRNA (PMID 27188386)
- [NOG protein co-treated with trichostatin A co-treated with the compound co-treated with 4-(5-benzo(1,3)dioxol-5-yl-4-pyridin-2-yl-1H-imidazol-2-yl)benzamide] results in decreased expression of MYLK mRNA (PMID 27188386)
- [NOG protein co-treated with Valproic Acid co-treated with the compound co-treated with 4-(5-benzo(1,3)dioxol-5-yl-4-pyridin-2-yl-1H-imidazol-2-yl)benzamide] results in decreased expression of MYLK mRNA (PMID 27188386)
- [NOG protein co-treated with Phenylmercuric Acetate co-treated with the compound co-treated with 4-(5-benzo(1,3)dioxol-5-yl-4-pyridin-2-yl-1H-imidazol-2-yl)benzamide] results in increased expression of MYLK3 mRNA (PMID 27188386)
- [NOG protein co-treated with Valproic Acid co-treated with the compound co-treated with 4-(5-benzo(1,3)dioxol-5-yl-4-pyridin-2-yl-1H-imidazol-2-yl)benzamide] results in decreased expression of MYNN mRNA (PMID 27188386)
- [NOG protein co-treated with mercuric bromide co-treated with the compound co-treated with 4-(5-benzo(1,3)dioxol-5-yl-4-pyridin-2-yl-1H-imidazol-2-yl)benzamide] results in increased expression of MYO10 mRNA (PMID 27188386)
- [NOG protein co-treated with p-Chloromercuribenzoic Acid co-treated with the compound co-treated with 4-(5-benzo(1,3)dioxol-5-yl-4-pyridin-2-yl-1H-imidazol-2-yl)benzamide] results in increased expression of MYO10 mRNA (PMID 27188386)
- [NOG protein co-treated with Phenylmercuric Acetate co-treated with the compound co-treated with 4-(5-benzo(1,3)dioxol-5-yl-4-pyridin-2-yl-1H-imidazol-2-yl)benzamide] results in increased expression of MYO10 mRNA (PMID 27188386)
- [NOG protein co-treated with trichostatin A co-treated with the compound co-treated with 4-(5-benzo(1,3)dioxol-5-yl-4-pyridin-2-yl-1H-imidazol-2-yl)benzamide] results in increased expression of MYO10 mRNA (PMID 27188386)
- [NOG protein co-treated with Valproic Acid co-treated with the compound co-treated with 4-(5-benzo(1,3)dioxol-5-yl-4-pyridin-2-yl-1H-imidazol-2-yl)benzamide] results in decreased expression of MYO10 mRNA (PMID 27188386)
- [NOG protein co-treated with Valproic Acid co-treated with the compound co-treated with 4-(5-benzo(1,3)dioxol-5-yl-4-pyridin-2-yl-1H-imidazol-2-yl)benzamide] results in increased expression of MYO10 mRNA (PMID 27188386)
- [NOG protein co-treated with entinostat co-treated with the compound co-treated with 4-(5-benzo(1,3)dioxol-5-yl-4-pyridin-2-yl-1H-imidazol-2-yl)benzamide] results in increased expression of MYO1D mRNA (PMID 27188386)
- [NOG protein co-treated with mercuric bromide co-treated with the compound co-treated with 4-(5-benzo(1,3)dioxol-5-yl-4-pyridin-2-yl-1H-imidazol-2-yl)benzamide] results in increased expression of MYO1D mRNA (PMID 27188386)
- [NOG protein co-treated with Panobinostat co-treated with the compound co-treated with 4-(5-benzo(1,3)dioxol-5-yl-4-pyridin-2-yl-1H-imidazol-2-yl)benzamide] results in increased expression of MYO1D mRNA (PMID 27188386)
- [NOG protein co-treated with Phenylmercuric Acetate co-treated with the compound co-treated with 4-(5-benzo(1,3)dioxol-5-yl-4-pyridin-2-yl-1H-imidazol-2-yl)benzamide] results in increased expression of MYO1D mRNA (PMID 27188386)
- [NOG protein co-treated with Valproic Acid co-treated with the compound co-treated with 4-(5-benzo(1,3)dioxol-5-yl-4-pyridin-2-yl-1H-imidazol-2-yl)benzamide] results in increased expression of MYO1D mRNA (PMID 27188386)
- [NOG protein co-treated with Valproic Acid co-treated with the compound co-treated with 4-(5-benzo(1,3)dioxol-5-yl-4-pyridin-2-yl-1H-imidazol-2-yl)benzamide] results in increased expression of MYO1E mRNA (PMID 27188386)
- [NOG protein co-treated with Phenylmercuric Acetate co-treated with the compound co-treated with 4-(5-benzo(1,3)dioxol-5-yl-4-pyridin-2-yl-1H-imidazol-2-yl)benzamide] results in decreased expression of MYO3B mRNA (PMID 27188386)
- [NOG protein co-treated with trichostatin A co-treated with the compound co-treated with 4-(5-benzo(1,3)dioxol-5-yl-4-pyridin-2-yl-1H-imidazol-2-yl)benzamide] results in decreased expression of MYO3B mRNA (PMID 27188386)
- [NOG protein co-treated with Valproic Acid co-treated with the compound co-treated with 4-(5-benzo(1,3)dioxol-5-yl-4-pyridin-2-yl-1H-imidazol-2-yl)benzamide] results in decreased expression of MYO3B mRNA (PMID 27188386)
- [NOG protein co-treated with Vorinostat co-treated with the compound co-treated with 4-(5-benzo(1,3)dioxol-5-yl-4-pyridin-2-yl-1H-imidazol-2-yl)benzamide] results in increased expression of MYO3B mRNA (PMID 27188386)
- [NOG protein co-treated with Valproic Acid co-treated with the compound co-treated with 4-(5-benzo(1,3)dioxol-5-yl-4-pyridin-2-yl-1H-imidazol-2-yl)benzamide] results in increased expression of MYO5A mRNA (PMID 27188386)
- [NOG protein co-treated with Panobinostat co-treated with the compound co-treated with 4-(5-benzo(1,3)dioxol-5-yl-4-pyridin-2-yl-1H-imidazol-2-yl)benzamide] results in increased expression of MYO5B mRNA (PMID 27188386)
- [NOG protein co-treated with Valproic Acid co-treated with the compound co-treated with 4-(5-benzo(1,3)dioxol-5-yl-4-pyridin-2-yl-1H-imidazol-2-yl)benzamide] results in increased expression of MYO5B mRNA (PMID 27188386)
- [NOG protein co-treated with Phenylmercuric Acetate co-treated with the compound co-treated with 4-(5-benzo(1,3)dioxol-5-yl-4-pyridin-2-yl-1H-imidazol-2-yl)benzamide] results in increased expression of MYO5C mRNA (PMID 27188386)
- [NOG protein co-treated with Valproic Acid co-treated with the compound co-treated with 4-(5-benzo(1,3)dioxol-5-yl-4-pyridin-2-yl-1H-imidazol-2-yl)benzamide] results in increased expression of MYO5C mRNA (PMID 27188386)
- [NOG protein co-treated with Valproic Acid co-treated with the compound co-treated with 4-(5-benzo(1,3)dioxol-5-yl-4-pyridin-2-yl-1H-imidazol-2-yl)benzamide] results in increased expression of MYO7A mRNA (PMID 27188386)
- [NOG protein co-treated with Panobinostat co-treated with the compound co-treated with 4-(5-benzo(1,3)dioxol-5-yl-4-pyridin-2-yl-1H-imidazol-2-yl)benzamide] results in increased expression of MYOCD mRNA (PMID 27188386)
- [NOG protein co-treated with Phenylmercuric Acetate co-treated with the compound co-treated with 4-(5-benzo(1,3)dioxol-5-yl-4-pyridin-2-yl-1H-imidazol-2-yl)benzamide] results in increased expression of MYOCD mRNA (PMID 27188386)
- [NOG protein co-treated with Valproic Acid co-treated with the compound co-treated with 4-(5-benzo(1,3)dioxol-5-yl-4-pyridin-2-yl-1H-imidazol-2-yl)benzamide] results in increased expression of MYOCD mRNA (PMID 27188386)
- [NOG protein co-treated with entinostat co-treated with the compound co-treated with 4-(5-benzo(1,3)dioxol-5-yl-4-pyridin-2-yl-1H-imidazol-2-yl)benzamide] results in increased expression of MYOF mRNA (PMID 27188386)
- [NOG protein co-treated with mercuric bromide co-treated with the compound co-treated with 4-(5-benzo(1,3)dioxol-5-yl-4-pyridin-2-yl-1H-imidazol-2-yl)benzamide] results in increased expression of MYOF mRNA (PMID 27188386)
- [NOG protein co-treated with Panobinostat co-treated with the compound co-treated with 4-(5-benzo(1,3)dioxol-5-yl-4-pyridin-2-yl-1H-imidazol-2-yl)benzamide] results in increased expression of MYOF mRNA (PMID 27188386)
- [NOG protein co-treated with Phenylmercuric Acetate co-treated with the compound co-treated with 4-(5-benzo(1,3)dioxol-5-yl-4-pyridin-2-yl-1H-imidazol-2-yl)benzamide] results in increased expression of MYOF mRNA (PMID 27188386)
- [NOG protein co-treated with trichostatin A co-treated with the compound co-treated with 4-(5-benzo(1,3)dioxol-5-yl-4-pyridin-2-yl-1H-imidazol-2-yl)benzamide] results in increased expression of MYOF mRNA (PMID 27188386)
- [NOG protein co-treated with Valproic Acid co-treated with the compound co-treated with 4-(5-benzo(1,3)dioxol-5-yl-4-pyridin-2-yl-1H-imidazol-2-yl)benzamide] results in increased expression of MYOF mRNA (PMID 27188386)
- [NOG protein co-treated with Phenylmercuric Acetate co-treated with the compound co-treated with 4-(5-benzo(1,3)dioxol-5-yl-4-pyridin-2-yl-1H-imidazol-2-yl)benzamide] results in decreased expression of MYOZ1 mRNA (PMID 27188386)
- [NOG protein co-treated with Valproic Acid co-treated with the compound co-treated with 4-(5-benzo(1,3)dioxol-5-yl-4-pyridin-2-yl-1H-imidazol-2-yl)benzamide] results in decreased expression of MYOZ1 mRNA (PMID 27188386)
- [NOG protein co-treated with entinostat co-treated with the compound co-treated with 4-(5-benzo(1,3)dioxol-5-yl-4-pyridin-2-yl-1H-imidazol-2-yl)benzamide] results in increased expression of MYOZ3 mRNA (PMID 27188386)
- [NOG protein co-treated with Phenylmercuric Acetate co-treated with the compound co-treated with 4-(5-benzo(1,3)dioxol-5-yl-4-pyridin-2-yl-1H-imidazol-2-yl)benzamide] results in increased expression of MYRFL mRNA (PMID 27188386)
- [NOG protein co-treated with Phenylmercuric Acetate co-treated with the compound co-treated with 4-(5-benzo(1,3)dioxol-5-yl-4-pyridin-2-yl-1H-imidazol-2-yl)benzamide] results in decreased expression of MYT1 mRNA (PMID 27188386)
- [NOG protein co-treated with Valproic Acid co-treated with the compound co-treated with 4-(5-benzo(1,3)dioxol-5-yl-4-pyridin-2-yl-1H-imidazol-2-yl)benzamide] results in decreased expression of MZF1 mRNA (PMID 27188386)
- [NOG protein co-treated with trichostatin A co-treated with the compound co-treated with 4-(5-benzo(1,3)dioxol-5-yl-4-pyridin-2-yl-1H-imidazol-2-yl)benzamide] results in decreased expression of N4BP1 mRNA (PMID 27188386)
- [NOG protein co-treated with Valproic Acid co-treated with the compound co-treated with 4-(5-benzo(1,3)dioxol-5-yl-4-pyridin-2-yl-1H-imidazol-2-yl)benzamide] results in decreased expression of N4BP1 mRNA (PMID 27188386)
- [NOG protein co-treated with entinostat co-treated with the compound co-treated with 4-(5-benzo(1,3)dioxol-5-yl-4-pyridin-2-yl-1H-imidazol-2-yl)benzamide] results in increased expression of N4BP2L1 mRNA (PMID 27188386)
- [NOG protein co-treated with Valproic Acid co-treated with the compound co-treated with 4-(5-benzo(1,3)dioxol-5-yl-4-pyridin-2-yl-1H-imidazol-2-yl)benzamide] results in increased expression of N4BP2L1 mRNA (PMID 27188386)
- [NOG protein co-treated with mercuric bromide co-treated with the compound co-treated with 4-(5-benzo(1,3)dioxol-5-yl-4-pyridin-2-yl-1H-imidazol-2-yl)benzamide] results in increased expression of N4BP2L2 mRNA (PMID 27188386)
- [NOG protein co-treated with p-Chloromercuribenzoic Acid co-treated with the compound co-treated with 4-(5-benzo(1,3)dioxol-5-yl-4-pyridin-2-yl-1H-imidazol-2-yl)benzamide] results in increased expression of N4BP2L2 mRNA (PMID 27188386)
- [NOG protein co-treated with Phenylmercuric Acetate co-treated with the compound co-treated with 4-(5-benzo(1,3)dioxol-5-yl-4-pyridin-2-yl-1H-imidazol-2-yl)benzamide] results in increased expression of N4BP2L2 mRNA (PMID 27188386)
- [NOG protein co-treated with Valproic Acid co-treated with the compound co-treated with 4-(5-benzo(1,3)dioxol-5-yl-4-pyridin-2-yl-1H-imidazol-2-yl)benzamide] results in increased expression of N4BP2L2 mRNA (PMID 27188386)
- [NOG protein co-treated with entinostat co-treated with the compound co-treated with 4-(5-benzo(1,3)dioxol-5-yl-4-pyridin-2-yl-1H-imidazol-2-yl)benzamide] results in increased expression of N4BP3 mRNA (PMID 27188386)
- [NOG protein co-treated with Valproic Acid co-treated with the compound co-treated with 4-(5-benzo(1,3)dioxol-5-yl-4-pyridin-2-yl-1H-imidazol-2-yl)benzamide] results in decreased expression of N4BP3 mRNA (PMID 27188386)
- [NOG protein co-treated with trichostatin A co-treated with the compound co-treated with 4-(5-benzo(1,3)dioxol-5-yl-4-pyridin-2-yl-1H-imidazol-2-yl)benzamide] results in decreased expression of NAA16 mRNA (PMID 27188386)
- [NOG protein co-treated with Phenylmercuric Acetate co-treated with the compound co-treated with 4-(5-benzo(1,3)dioxol-5-yl-4-pyridin-2-yl-1H-imidazol-2-yl)benzamide] results in decreased expression of NAA80 mRNA (PMID 27188386)
- [NOG protein co-treated with Valproic Acid co-treated with the compound co-treated with 4-(5-benzo(1,3)dioxol-5-yl-4-pyridin-2-yl-1H-imidazol-2-yl)benzamide] results in increased expression of NAAA mRNA (PMID 27188386)
- [NOG protein co-treated with entinostat co-treated with the compound co-treated with 4-(5-benzo(1,3)dioxol-5-yl-4-pyridin-2-yl-1H-imidazol-2-yl)benzamide] results in decreased expression of NAALAD2 mRNA (PMID 27188386)
- [NOG protein co-treated with Mercuric Chloride co-treated with the compound co-treated with 4-(5-benzo(1,3)dioxol-5-yl-4-pyridin-2-yl-1H-imidazol-2-yl)benzamide] results in increased expression of NAALAD2 mRNA (PMID 27188386)
- [NOG protein co-treated with trichostatin A co-treated with the compound co-treated with 4-(5-benzo(1,3)dioxol-5-yl-4-pyridin-2-yl-1H-imidazol-2-yl)benzamide] results in decreased expression of NAALAD2 mRNA (PMID 27188386)
- [NOG protein co-treated with Valproic Acid co-treated with the compound co-treated with 4-(5-benzo(1,3)dioxol-5-yl-4-pyridin-2-yl-1H-imidazol-2-yl)benzamide] results in decreased expression of NAALAD2 mRNA (PMID 27188386)
- [NOG protein co-treated with entinostat co-treated with the compound co-treated with 4-(5-benzo(1,3)dioxol-5-yl-4-pyridin-2-yl-1H-imidazol-2-yl)benzamide] results in decreased expression of NAB1 mRNA (PMID 27188386)
- [NOG protein co-treated with mercuric bromide co-treated with the compound co-treated with 4-(5-benzo(1,3)dioxol-5-yl-4-pyridin-2-yl-1H-imidazol-2-yl)benzamide] results in increased expression of NABP1 mRNA (PMID 27188386)
- [NOG protein co-treated with Panobinostat co-treated with the compound co-treated with 4-(5-benzo(1,3)dioxol-5-yl-4-pyridin-2-yl-1H-imidazol-2-yl)benzamide] results in increased expression of NABP1 mRNA (PMID 27188386)
- [NOG protein co-treated with p-Chloromercuribenzoic Acid co-treated with the compound co-treated with 4-(5-benzo(1,3)dioxol-5-yl-4-pyridin-2-yl-1H-imidazol-2-yl)benzamide] results in increased expression of NABP1 mRNA (PMID 27188386)
- [NOG protein co-treated with Phenylmercuric Acetate co-treated with the compound co-treated with 4-(5-benzo(1,3)dioxol-5-yl-4-pyridin-2-yl-1H-imidazol-2-yl)benzamide] results in increased expression of NABP1 mRNA (PMID 27188386)
- [NOG protein co-treated with trichostatin A co-treated with the compound co-treated with 4-(5-benzo(1,3)dioxol-5-yl-4-pyridin-2-yl-1H-imidazol-2-yl)benzamide] results in increased expression of NABP1 mRNA (PMID 27188386)
- [NOG protein co-treated with Valproic Acid co-treated with the compound co-treated with 4-(5-benzo(1,3)dioxol-5-yl-4-pyridin-2-yl-1H-imidazol-2-yl)benzamide] results in increased expression of NABP1 mRNA (PMID 27188386)
- [NOG protein co-treated with Vorinostat co-treated with the compound co-treated with 4-(5-benzo(1,3)dioxol-5-yl-4-pyridin-2-yl-1H-imidazol-2-yl)benzamide] results in increased expression of NABP1 mRNA (PMID 27188386)
- [NOG protein co-treated with entinostat co-treated with the compound co-treated with 4-(5-benzo(1,3)dioxol-5-yl-4-pyridin-2-yl-1H-imidazol-2-yl)benzamide] results in increased expression of NACC2 mRNA (PMID 27188386)
- [NOG protein co-treated with methylmercuric chloride co-treated with the compound co-treated with 4-(5-benzo(1,3)dioxol-5-yl-4-pyridin-2-yl-1H-imidazol-2-yl)benzamide] results in increased expression of NACC2 mRNA (PMID 27188386)
- [NOG protein co-treated with entinostat co-treated with the compound co-treated with 4-(5-benzo(1,3)dioxol-5-yl-4-pyridin-2-yl-1H-imidazol-2-yl)benzamide] results in decreased expression of NADK2 mRNA (PMID 27188386)
- [NOG protein co-treated with p-Chloromercuribenzoic Acid co-treated with the compound co-treated with 4-(5-benzo(1,3)dioxol-5-yl-4-pyridin-2-yl-1H-imidazol-2-yl)benzamide] results in decreased expression of NADK2 mRNA (PMID 27188386)
- [NOG protein co-treated with trichostatin A co-treated with the compound co-treated with 4-(5-benzo(1,3)dioxol-5-yl-4-pyridin-2-yl-1H-imidazol-2-yl)benzamide] results in decreased expression of NADK2 mRNA (PMID 27188386)
- [NOG protein co-treated with Valproic Acid co-treated with the compound co-treated with 4-(5-benzo(1,3)dioxol-5-yl-4-pyridin-2-yl-1H-imidazol-2-yl)benzamide] results in decreased expression of NADK2 mRNA (PMID 27188386)
- [NOG protein co-treated with Phenylmercuric Acetate co-treated with the compound co-treated with 4-(5-benzo(1,3)dioxol-5-yl-4-pyridin-2-yl-1H-imidazol-2-yl)benzamide] results in increased expression of NADSYN1 mRNA (PMID 27188386)
- [NOG protein co-treated with Phenylmercuric Acetate co-treated with the compound co-treated with 4-(5-benzo(1,3)dioxol-5-yl-4-pyridin-2-yl-1H-imidazol-2-yl)benzamide] results in increased expression of NAGK mRNA (PMID 27188386)
- [NOG protein co-treated with Valproic Acid co-treated with the compound co-treated with 4-(5-benzo(1,3)dioxol-5-yl-4-pyridin-2-yl-1H-imidazol-2-yl)benzamide] results in increased expression of NAGK mRNA (PMID 27188386)
- [NOG protein co-treated with entinostat co-treated with the compound co-treated with 4-(5-benzo(1,3)dioxol-5-yl-4-pyridin-2-yl-1H-imidazol-2-yl)benzamide] results in increased expression of NAGLU mRNA (PMID 27188386)
- [NOG protein co-treated with entinostat co-treated with the compound co-treated with 4-(5-benzo(1,3)dioxol-5-yl-4-pyridin-2-yl-1H-imidazol-2-yl)benzamide] results in decreased expression of NAIP mRNA (PMID 27188386)
- [NOG protein co-treated with entinostat co-treated with the compound co-treated with 4-(5-benzo(1,3)dioxol-5-yl-4-pyridin-2-yl-1H-imidazol-2-yl)benzamide] results in decreased expression of NALF1 mRNA (PMID 27188386)
- [NOG protein co-treated with Panobinostat co-treated with the compound co-treated with 4-(5-benzo(1,3)dioxol-5-yl-4-pyridin-2-yl-1H-imidazol-2-yl)benzamide] results in decreased expression of NALF1 mRNA (PMID 27188386)
- [NOG protein co-treated with p-Chloromercuribenzoic Acid co-treated with the compound co-treated with 4-(5-benzo(1,3)dioxol-5-yl-4-pyridin-2-yl-1H-imidazol-2-yl)benzamide] results in decreased expression of NALF1 mRNA (PMID 27188386)
- [NOG protein co-treated with Phenylmercuric Acetate co-treated with the compound co-treated with 4-(5-benzo(1,3)dioxol-5-yl-4-pyridin-2-yl-1H-imidazol-2-yl)benzamide] results in decreased expression of NALF1 mRNA (PMID 27188386)
- [NOG protein co-treated with trichostatin A co-treated with the compound co-treated with 4-(5-benzo(1,3)dioxol-5-yl-4-pyridin-2-yl-1H-imidazol-2-yl)benzamide] results in decreased expression of NALF1 mRNA (PMID 27188386)
- [NOG protein co-treated with Phenylmercuric Acetate co-treated with the compound co-treated with 4-(5-benzo(1,3)dioxol-5-yl-4-pyridin-2-yl-1H-imidazol-2-yl)benzamide] results in decreased expression of NALF2 mRNA (PMID 27188386)
- [NOG protein co-treated with belinostat co-treated with the compound co-treated with 4-(5-benzo(1,3)dioxol-5-yl-4-pyridin-2-yl-1H-imidazol-2-yl)benzamide] results in increased expression of NANOG mRNA (PMID 27188386)
- [NOG protein co-treated with entinostat co-treated with the compound co-treated with 4-(5-benzo(1,3)dioxol-5-yl-4-pyridin-2-yl-1H-imidazol-2-yl)benzamide] results in increased expression of NANOG mRNA (PMID 27188386)
- [NOG protein co-treated with Panobinostat co-treated with the compound co-treated with 4-(5-benzo(1,3)dioxol-5-yl-4-pyridin-2-yl-1H-imidazol-2-yl)benzamide] results in increased expression of NANOG mRNA (PMID 27188386)
- [NOG protein co-treated with trichostatin A co-treated with the compound co-treated with 4-(5-benzo(1,3)dioxol-5-yl-4-pyridin-2-yl-1H-imidazol-2-yl)benzamide] results in increased expression of NANOG mRNA (PMID 27188386)
- [NOG protein co-treated with Valproic Acid co-treated with the compound co-treated with 4-(5-benzo(1,3)dioxol-5-yl-4-pyridin-2-yl-1H-imidazol-2-yl)benzamide] results in increased expression of NANOG mRNA (PMID 27188386)
- [NOG protein co-treated with Vorinostat co-treated with the compound co-treated with 4-(5-benzo(1,3)dioxol-5-yl-4-pyridin-2-yl-1H-imidazol-2-yl)benzamide] results in increased expression of NANOG mRNA (PMID 27188386)
- [NOG protein co-treated with Panobinostat co-treated with the compound co-treated with 4-(5-benzo(1,3)dioxol-5-yl-4-pyridin-2-yl-1H-imidazol-2-yl)benzamide] results in decreased expression of NANOS1 mRNA (PMID 27188386)
- [NOG protein co-treated with trichostatin A co-treated with the compound co-treated with 4-(5-benzo(1,3)dioxol-5-yl-4-pyridin-2-yl-1H-imidazol-2-yl)benzamide] results in decreased expression of NANOS1 mRNA (PMID 27188386)
- [NOG protein co-treated with Valproic Acid co-treated with the compound co-treated with 4-(5-benzo(1,3)dioxol-5-yl-4-pyridin-2-yl-1H-imidazol-2-yl)benzamide] results in decreased expression of NANOS1 mRNA (PMID 27188386)
- [NOG protein co-treated with Valproic Acid co-treated with the compound co-treated with 4-(5-benzo(1,3)dioxol-5-yl-4-pyridin-2-yl-1H-imidazol-2-yl)benzamide] results in increased expression of NANP mRNA (PMID 27188386)
- [NOG protein co-treated with entinostat co-treated with the compound co-treated with 4-(5-benzo(1,3)dioxol-5-yl-4-pyridin-2-yl-1H-imidazol-2-yl)benzamide] results in increased expression of NANS mRNA (PMID 27188386)
- [NOG protein co-treated with Panobinostat co-treated with the compound co-treated with 4-(5-benzo(1,3)dioxol-5-yl-4-pyridin-2-yl-1H-imidazol-2-yl)benzamide] results in increased expression of NANS mRNA (PMID 27188386)
- [NOG protein co-treated with trichostatin A co-treated with the compound co-treated with 4-(5-benzo(1,3)dioxol-5-yl-4-pyridin-2-yl-1H-imidazol-2-yl)benzamide] results in increased expression of NANS mRNA (PMID 27188386)
- [NOG protein co-treated with Valproic Acid co-treated with the compound co-treated with 4-(5-benzo(1,3)dioxol-5-yl-4-pyridin-2-yl-1H-imidazol-2-yl)benzamide] results in increased expression of NANS mRNA (PMID 27188386)
- [NOG protein co-treated with Vorinostat co-treated with the compound co-treated with 4-(5-benzo(1,3)dioxol-5-yl-4-pyridin-2-yl-1H-imidazol-2-yl)benzamide] results in increased expression of NANS mRNA (PMID 27188386)
- [NOG protein co-treated with p-Chloromercuribenzoic Acid co-treated with the compound co-treated with 4-(5-benzo(1,3)dioxol-5-yl-4-pyridin-2-yl-1H-imidazol-2-yl)benzamide] results in decreased expression of NAP1L5 mRNA (PMID 27188386)
- [NOG protein co-treated with trichostatin A co-treated with the compound co-treated with 4-(5-benzo(1,3)dioxol-5-yl-4-pyridin-2-yl-1H-imidazol-2-yl)benzamide] results in increased expression of NAP1L5 mRNA (PMID 27188386)
- [NOG protein co-treated with Valproic Acid co-treated with the compound co-treated with 4-(5-benzo(1,3)dioxol-5-yl-4-pyridin-2-yl-1H-imidazol-2-yl)benzamide] results in increased expression of NAP1L5 mRNA (PMID 27188386)
- [NOG protein co-treated with Vorinostat co-treated with the compound co-treated with 4-(5-benzo(1,3)dioxol-5-yl-4-pyridin-2-yl-1H-imidazol-2-yl)benzamide] results in increased expression of NAP1L5 mRNA (PMID 27188386)
- [NOG protein co-treated with Valproic Acid co-treated with the compound co-treated with 4-(5-benzo(1,3)dioxol-5-yl-4-pyridin-2-yl-1H-imidazol-2-yl)benzamide] results in increased expression of NAPG mRNA (PMID 27188386)
- [NOG protein co-treated with Vorinostat co-treated with the compound co-treated with 4-(5-benzo(1,3)dioxol-5-yl-4-pyridin-2-yl-1H-imidazol-2-yl)benzamide] results in increased expression of NAPG mRNA (PMID 27188386)
- [NOG protein co-treated with Phenylmercuric Acetate co-treated with the compound co-treated with 4-(5-benzo(1,3)dioxol-5-yl-4-pyridin-2-yl-1H-imidazol-2-yl)benzamide] results in decreased expression of NASP mRNA (PMID 27188386)
- [NOG protein co-treated with p-Chloromercuribenzoic Acid co-treated with the compound co-treated with 4-(5-benzo(1,3)dioxol-5-yl-4-pyridin-2-yl-1H-imidazol-2-yl)benzamide] results in increased expression of NAT1 mRNA (PMID 27188386)
- [NOG protein co-treated with Phenylmercuric Acetate co-treated with the compound co-treated with 4-(5-benzo(1,3)dioxol-5-yl-4-pyridin-2-yl-1H-imidazol-2-yl)benzamide] results in increased expression of NAT1 mRNA (PMID 27188386)
- [NOG protein co-treated with Valproic Acid co-treated with the compound co-treated with 4-(5-benzo(1,3)dioxol-5-yl-4-pyridin-2-yl-1H-imidazol-2-yl)benzamide] results in increased expression of NAT1 mRNA (PMID 27188386)
- [NOG protein co-treated with Phenylmercuric Acetate co-treated with the compound co-treated with 4-(5-benzo(1,3)dioxol-5-yl-4-pyridin-2-yl-1H-imidazol-2-yl)benzamide] results in decreased expression of NAT8L mRNA (PMID 27188386)
- [NOG protein co-treated with trichostatin A co-treated with the compound co-treated with 4-(5-benzo(1,3)dioxol-5-yl-4-pyridin-2-yl-1H-imidazol-2-yl)benzamide] results in decreased expression of NAT8L mRNA (PMID 27188386)
- [NOG protein co-treated with Valproic Acid co-treated with the compound co-treated with 4-(5-benzo(1,3)dioxol-5-yl-4-pyridin-2-yl-1H-imidazol-2-yl)benzamide] results in decreased expression of NAT8L mRNA (PMID 27188386)
- [NOG protein co-treated with p-Chloromercuribenzoic Acid co-treated with the compound co-treated with 4-(5-benzo(1,3)dioxol-5-yl-4-pyridin-2-yl-1H-imidazol-2-yl)benzamide] results in decreased expression of NATD1 mRNA (PMID 27188386)
- [NOG protein co-treated with entinostat co-treated with the compound co-treated with 4-(5-benzo(1,3)dioxol-5-yl-4-pyridin-2-yl-1H-imidazol-2-yl)benzamide] results in decreased expression of NAV1 mRNA (PMID 27188386)
- [NOG protein co-treated with mercuric bromide co-treated with the compound co-treated with 4-(5-benzo(1,3)dioxol-5-yl-4-pyridin-2-yl-1H-imidazol-2-yl)benzamide] results in decreased expression of NAV1 mRNA (PMID 27188386)
- [NOG protein co-treated with methylmercuric chloride co-treated with the compound co-treated with 4-(5-benzo(1,3)dioxol-5-yl-4-pyridin-2-yl-1H-imidazol-2-yl)benzamide] results in increased expression of NAV1 mRNA (PMID 27188386)
- [NOG protein co-treated with Panobinostat co-treated with the compound co-treated with 4-(5-benzo(1,3)dioxol-5-yl-4-pyridin-2-yl-1H-imidazol-2-yl)benzamide] results in decreased expression of NAV1 mRNA (PMID 27188386)
- [NOG protein co-treated with Phenylmercuric Acetate co-treated with the compound co-treated with 4-(5-benzo(1,3)dioxol-5-yl-4-pyridin-2-yl-1H-imidazol-2-yl)benzamide] results in decreased expression of NAV1 mRNA (PMID 27188386)
- [NOG protein co-treated with trichostatin A co-treated with the compound co-treated with 4-(5-benzo(1,3)dioxol-5-yl-4-pyridin-2-yl-1H-imidazol-2-yl)benzamide] results in decreased expression of NAV1 mRNA (PMID 27188386)
- [NOG protein co-treated with Valproic Acid co-treated with the compound co-treated with 4-(5-benzo(1,3)dioxol-5-yl-4-pyridin-2-yl-1H-imidazol-2-yl)benzamide] results in decreased expression of NAV1 mRNA (PMID 27188386)

Compound: dorsomorphin (MeSH C516138)
